A logical model

 IL23, STAT3}; level 1 if active inputs are exactly {IL27_e, IL10, IL10_e, IL23, IL21}; level 1 if active inputs are exactly {IL27_e, IL10, IL10_e, IL23, IL21, STAT3}; level 1 if active inputs are exactly {IL27_e, IL10, IL10_e, RORGT}; level 1 if active inputs are exactly {IL27_e, IL10, IL10_e, RORGT, STAT3}; level 1 if active inputs are exactly {IL27_e, IL10, IL10_e, RORGT, IL21}; level 1 if active inputs are exactly {IL27_e, IL10, IL10_e, RORGT, IL21, STAT3}; level 1 if active inputs are exactly {IL27_e, IL10, IL10_e, RORGT, IL23}; level 1 if active inputs are exactly {IL27_e, IL10, IL10_e, RORGT, IL23, STAT3}; level 1 if active inputs are exactly {IL27_e, IL10, IL10_e, RORGT, IL23, IL21}; level 1 if active inputs are exactly {IL27_e, IL10, IL10_e, RORGT, IL23, IL21, STAT3}; level 1 if active inputs are exactly {IL21_e, IL10_e}; level 1 if active inputs are exactly {IL21_e, IL10_e, STAT3}; level 1 if active inputs are exactly {IL21_e, IL10_e, IL21}; level 1 if active inputs are exactly {IL21_e, IL10_e, IL21, STAT3}; level 1 if active inputs are exactly {IL21_e, IL10_e, IL23}; level 1 if active inputs are exactly {IL21_e, IL10_e, IL23, STAT3}; level 1 if active inputs are exactly {IL21_e, IL10_e, IL23, IL21}; level 1 if active inputs are exactly {IL21_e, IL10_e, IL23, IL21, STAT3}; level 1 if active inputs are exactly {IL21_e, IL10_e, RORGT}; level 1 if active inputs are exactly {IL21_e, IL10_e, RORGT, STAT3}; level 1 if active inputs are exactly {IL21_e, IL10_e, RORGT, IL21}; level 1 if active inputs are exactly {IL21_e, IL10_e, RORGT, IL21, STAT3}; level 1 if active inputs are exactly {IL21_e, IL10_e, RORGT, IL23}; level 1 if active inputs are exactly {IL21_e, IL10_e, RORGT, IL23, STAT3}; level 1 if active inputs are exactly {IL21_e, IL10_e, RORGT, IL23, IL21}; level 1 if active inputs are exactly {IL21_e, IL10_e, RORGT, IL23, IL21, STAT3}; level 1 if active inputs are exactly {IL21_e, IL10, IL10_e}; level 1 if active inputs are exactly {IL21_e, IL10, IL10_e, STAT3}; level 1 if active inputs are exactly {IL21_e, IL10, IL10_e, IL21}; level 1 if active inputs are exactly {IL21_e, IL10, IL10_e, IL21, STAT3}; level 1 if active inputs are exactly {IL21_e, IL10, IL10_e, IL23}; level 1 if active inputs are exactly {IL21_e, IL10, IL10_e, IL23, STAT3}; level 1 if active inputs are exactly {IL21_e, IL10, IL10_e, IL23, IL21}; level 1 if active inputs are exactly {IL21_e, IL10, IL10_e, IL23, IL21, STAT3}; level 1 if active inputs are exactly {IL21_e, IL10, IL10_e, RORGT}; level 1 if active inputs are exactly {IL21_e, IL10, IL10_e, RORGT, STAT3}; level 1 if active inputs are exactly {IL21_e, IL10, IL10_e, RORGT, IL21}; level 1 if active inputs are exactly {IL21_e, IL10, IL10_e, RORGT, IL21, STAT3}; level 1 if active inputs are exactly {IL21_e, IL10, IL10_e, RORGT, IL23}; level 1 if active inputs are exactly {IL21_e, IL10, IL10_e, RORGT, IL23, STAT3}; level 1 if active inputs are exactly {IL21_e, IL10, IL10_e, RORGT, IL23, IL21}; level 1 if active inputs are exactly {IL21_e, IL10, IL10_e, RORGT, IL23, IL21, STAT3}; level 1 if active inputs are exactly {IL21_e, IL27_e, IL10_e}; level 1 if active inputs are exactly {IL21_e, IL27_e, IL10_e, STAT3}; level 1 if active inputs are exactly {IL21_e, IL27_e, IL10_e, IL21}; level 1 if active inputs are exactly {IL21_e, IL27_e, IL10_e, IL21, STAT3}; level 1 if active inputs are exactly {IL21_e, IL27_e, IL10_e, IL23}; level 1 if active inputs are exactly {IL21_e, IL27_e, IL10_e, IL23, STAT3}; level 1 if active inputs are exactly {IL21_e, IL27_e, IL10_e, IL23, IL21}; level 1 if active inputs are exactly {IL21_e, IL27_e, IL10_e, IL23, IL21, STAT3}; level 1 if active inputs are exactly {IL21_e, IL27_e, IL10_e, RORGT}; level 1 if active inputs are exactly {IL21_e, IL27_e, IL10_e, RORGT, STAT3}; level 1 if active inputs are exactly {IL21_e, IL27_e, IL10_e, RORGT, IL21}; level 1 if active inputs are exactly {IL21_e, IL27_e, IL10_e, RORGT, IL21, STAT3}; level 1 if active inputs are exactly {IL21_e, IL27_e, IL10_e, RORGT, IL23}; level 1 if active inputs are exactly {IL21_e, IL27_e, IL10_e, RORGT, IL23, STAT3}; level 1 if active inputs are exactly {IL21_e, IL27_e, IL10_e, RORGT, IL23, IL21}; level 1 if active inputs are exactly {IL21_e, IL27_e, IL10_e, RORGT, IL23, IL21, STAT3}; level 1 if active inputs are exactly {IL21_e, IL27_e, IL10, IL10_e}; level 1 if active inputs are exactly {IL21_e, IL27_e, IL10, IL10_e, STAT3}; level 1 if active inputs are exactly {IL21_e, IL27_e, IL10, IL10_e, IL21}; level 1 if active inputs are exactly {IL21_e, IL27_e, IL10, IL10_e, IL21, STAT3}; level 1 if active inputs are exactly {IL21_e, IL27_e, IL10, IL10_e, IL23}; level 1 if active inputs are exactly {IL21_e, IL27_e, IL10, IL10_e, IL23, STAT3}; level 1 if active inputs are exactly {IL21_e, IL27_e, IL10, IL10_e, IL23, IL21}; level 1 if active inputs are exactly {IL21_e, IL27_e, IL10, IL10_e, IL23, IL21, STAT3}; level 1 if active inputs are exactly {IL21_e, IL27_e, IL10, IL10_e, RORGT}; level 1 if active inputs are exactly {IL21_e, IL27_e, IL10, IL10_e, RORGT, STAT3}; level 1 if active inputs are exactly {IL21_e, IL27_e, IL10, IL10_e, RORGT, IL21}; level 1 if active inputs are exactly {IL21_e, IL27_e, IL10, IL10_e, RORGT, IL21, STAT3}; level 1 if active inputs are exactly {IL21_e, IL27_e, IL10, IL10_e, RORGT, IL23}; level 1 if active inputs are exactly {IL21_e, IL27_e, IL10, IL10_e, RORGT, IL23, STAT3}; level 1 if active inputs are exactly {IL21_e, IL27_e, IL10, IL10_e, RORGT, IL23, IL21}; level 1 if active inputs are exactly {IL21_e, IL27_e, IL10, IL10_e, RORGT, IL23, IL21, STAT3}; level 1 if active inputs are exactly {IL23_e, IL10_e}; level 1 if active inputs are exactly {IL23_e, IL10_e, STAT3}; level 1 if active inputs are exactly {IL23_e, IL10_e, IL21}; level 1 if active inputs are exactly {IL23_e, IL10_e, IL21, STAT3}; level 1 if active inputs are exactly {IL23_e, IL10_e, IL23}; level 1 if active inputs are exactly {IL23_e, IL10_e, IL23, STAT3}; level 1 if active inputs are exactly {IL23_e, IL10_e, IL23, IL21}; level 1 if active inputs are exactly {IL23_e, IL10_e, IL23, IL21, STAT3}; level 1 if active inputs are exactly {IL23_e, IL10_e, RORGT}; level 1 if active inputs are exactly {IL23_e, IL10_e, RORGT, STAT3}; level 1 if active inputs are exactly {IL23_e, IL10_e, RORGT, IL21}; level 1 if active inputs are exactly {IL23_e, IL10_e, RORGT, IL21, STAT3}; level 1 if active inputs are exactly {IL23_e, IL10_e, RORGT, IL23}; level 1 if active inputs are exactly {IL23_e, IL10_e, RORGT, IL23, STAT3}; level 1 if active inputs are exactly {IL23_e, IL10_e, RORGT, IL23, IL21}; level 1 if active inputs are exactly {IL23_e, IL10_e, RORGT, IL23, IL21, STAT3}; level 1 if active inputs are exactly {IL23_e, IL10, IL10_e}; level 1 if active inputs are exactly {IL23_e, IL10, IL10_e, STAT3}; level 1 if active inputs are exactly {IL23_e, IL10, IL10_e, IL21}; level 1 if active inputs are exactly {IL23_e, IL10, IL10_e, IL21, STAT3}; level 1 if active inputs are exactly {IL23_e, IL10, IL10_e, IL23}; level 1 if active inputs are exactly {IL23_e, IL10, IL10_e, IL23, STAT3}; level 1 if active inputs are exactly {IL23_e, IL10, IL10_e, IL23, IL21}; level 1 if active inputs are exactly {IL23_e, IL10, IL10_e, IL23, IL21, STAT3}; level 1 if active inputs are exactly {IL23_e, IL10, IL10_e, RORGT}; level 1 if active inputs are exactly {IL23_e, IL10, IL10_e, RORGT, STAT3}; level 1 if active inputs are exactly {IL23_e, IL10, IL10_e, RORGT, IL21}; level 1 if active inputs are exactly {IL23_e, IL10, IL10_e, RORGT, IL21, STAT3}; level 1 if active inputs are exactly {IL23_e, IL10, IL10_e, RORGT, IL23}; level 1 if active inputs are exactly {IL23_e, IL10, IL10_e, RORGT, IL23, STAT3}; level 1 if active inputs are exactly {IL23_e, IL10, IL10_e, RORGT, IL23, IL21}; level 1 if active inputs are exactly {IL23_e, IL10, IL10_e, RORGT, IL23, IL21, STAT3}; level 1 if active inputs are exactly {IL23_e, IL27_e, IL10_e}; level 1 if active inputs are exactly {IL23_e, IL27_e, IL10_e, STAT3}; level 1 if active inputs are exactly {IL23_e, IL27_e, IL10_e, IL21}; level 1 if active inputs are exactly {IL23_e, IL27_e, IL10_e, IL21, STAT3}; level 1 if active inputs are exactly {IL23_e, IL27_e, IL10_e, IL23}; level 1 if active inputs are exactly {IL23_e, IL27_e, IL10_e, IL23, STAT3}; level 1 if active inputs are exactly {IL23_e, IL27_e, IL10_e, IL23, IL21}; level 1 if active inputs are exactly {IL23_e, IL27_e, IL10_e, IL23, IL21, STAT3}; level 1 if active inputs are exactly {IL23_e, IL27_e, IL10_e, RORGT}; level 1 if active inputs are exactly {IL23_e, IL27_e, IL10_e, RORGT, STAT3}; level 1 if active inputs are exactly {IL23_e, IL27_e, IL10_e, RORGT, IL21}; level 1 if active inputs are exactly {IL23_e, IL27_e, IL10_e, RORGT, IL21, STAT3}; level 1 if active inputs are exactly {IL23_e, IL27_e, IL10_e, RORGT, IL23}; level 1 if active inputs are exactly {IL23_e, IL27_e, IL10_e, RORGT, IL23, STAT3}; level 1 if active inputs are exactly {IL23_e, IL27_e, IL10_e, RORGT, IL23, IL21}; level 1 if active inputs are exactly {IL23_e, IL27_e, IL10_e, RORGT, IL23, IL21, STAT3}; level 1 if active inputs are exactly {IL23_e, IL27_e, IL10, IL10_e}; level 1 if active inputs are exactly {IL23_e, IL27_e, IL10, IL10_e, STAT3}; level 1 if active inputs are exactly {IL23_e, IL27_e, IL10, IL10_e, IL21}; level 1 if active inputs are exactly {IL23_e, IL27_e, IL10, IL10_e, IL21, STAT3}; level 1 if active inputs are exactly {IL23_e, IL27_e, IL10, IL10_e, IL23}; level 1 if active inputs are exactly {IL23_e, IL27_e, IL10, IL10_e, IL23, STAT3}; level 1 if active inputs are exactly {IL23_e, IL27_e, IL10, IL10_e, IL23, IL21}; level 1 if active inputs are exactly {IL23_e, IL27_e, IL10, IL10_e, IL23, IL21, STAT3}; level 1 if active inputs are exactly {IL23_e, IL27_e, IL10, IL10_e, RORGT}; level 1 if active inputs are exactly {IL23_e, IL27_e, IL10, IL10_e, RORGT, STAT3}; level 1 if active inputs are exactly {IL23_e, IL27_e, IL10, IL10_e, RORGT, IL21}; level 1 if active inputs are exactly {IL23_e, IL27_e, IL10, IL10_e, RORGT, IL21, STAT3}; level 1 if active inputs are exactly {IL23_e, IL27_e, IL10, IL10_e, RORGT, IL23}; level 1 if active inputs are exactly {IL23_e, IL27_e, IL10, IL10_e, RORGT, IL23, STAT3}; level 1 if active inputs are exactly {IL23_e, IL27_e, IL10, IL10_e, RORGT, IL23, IL21}; level 1 if active inputs are exactly {IL23_e, IL27_e, IL10, IL10_e, RORGT, IL23, IL21, STAT3}; level 1 if active inputs are exactly {IL23_e, IL21_e, IL10_e}; level 1 if active inputs are exactly {IL23_e, IL21_e, IL10_e, STAT3}; level 1 if active inputs are exactly {IL23_e, IL21_e, IL10_e, IL21}; level 1 if active inputs are exactly {IL23_e, IL21_e, IL10_e, IL21, STAT3}; level 1 if active inputs are exactly {IL23_e, IL21_e, IL10_e, IL23}; level 1 if active inputs are exactly {IL23_e, IL21_e, IL10_e, IL23, STAT3}; level 1 if active inputs are exactly {IL23_e, IL21_e, IL10_e, IL23, IL21}; level 1 if active inputs are exactly {IL23_e, IL21_e, IL10_e, IL23, IL21, STAT3}; level 1 if active inputs are exactly {IL23_e, IL21_e, IL10_e, RORGT}; level 1 if active inputs are exactly {IL23_e, IL21_e, IL10_e, RORGT, STAT3}; level 1 if active inputs are exactly {IL23_e, IL21_e, IL10_e, RORGT, IL21}; level 1 if active inputs are exactly {IL23_e, IL21_e, IL10_e, RORGT, IL21, STAT3}; level 1 if active inputs are exactly {IL23_e, IL21_e, IL10_e, RORGT, IL23}; level 1 if active inputs are exactly {IL23_e, IL21_e, IL10_e, RORGT, IL23, STAT3}; level 1 if active inputs are exactly {IL23_e, IL21_e, IL10_e, RORGT, IL23, IL21}; level 1 if active inputs are exactly {IL23_e, IL21_e, IL10_e, RORGT, IL23, IL21, STAT3}; level 1 if active inputs are exactly {IL23_e, IL21_e, IL10, IL10_e}; level 1 if active inputs are exactly {IL23_e, IL21_e, IL10, IL10_e, STAT3}; level 1 if active inputs are exactly {IL23_e, IL21_e, IL10, IL10_e, IL21}; level 1 if active inputs are exactly {IL23_e, IL21_e, IL10, IL10_e, IL21, STAT3}; level 1 if active inputs are exactly {IL23_e, IL21_e, IL10, IL10_e, IL23}; level 1 if active inputs are exactly {IL23_e, IL21_e, IL10, IL10_e, IL23, STAT3}; level 1 if active inputs are exactly {IL23_e, IL21_e, IL10, IL10_e, IL23, IL21}; level 1 if active inputs are exactly {IL23_e, IL21_e, IL10, IL10_e, IL23, IL21, STAT3}; level 1 if active inputs are exactly {IL23_e, IL21_e, IL10, IL10_e, RORGT}; level 1 if active inputs are exactly {IL23_e, IL21_e, IL10, IL10_e, RORGT, STAT3}; level 1 if active inputs are exactly {IL23_e, IL21_e, IL10, IL10_e, RORGT, IL21}; level 1 if active inputs are exactly {IL23_e, IL21_e, IL10, IL10_e, RORGT, IL21, STAT3}; level 1 if active inputs are exactly {IL23_e, IL21_e, IL10, IL10_e, RORGT, IL23}; level 1 if active inputs are exactly {IL23_e, IL21_e, IL10, IL10_e, RORGT, IL23, STAT3}; level 1 if active inputs are exactly {IL23_e, IL21_e, IL10, IL10_e, RORGT, IL23, IL21}; level 1 if active inputs are exactly {IL23_e, IL21_e, IL10, IL10_e, RORGT, IL23, IL21, STAT3}; level 1 if active inputs are exactly {IL23_e, IL21_e, IL27_e, IL10_e}; level 1 if active inputs are exactly {IL23_e, IL21_e, IL27_e, IL10_e, STAT3}; level 1 if active inputs are exactly {IL23_e, IL21_e, IL27_e, IL10_e, IL21}; level 1 if active inputs are exactly {IL23_e, IL21_e, IL27_e, IL10_e, IL21, STAT3}; level 1 if active inputs are exactly {IL23_e, IL21_e, IL27_e, IL10_e, IL23}; level 1 if active inputs are exactly {IL23_e, IL21_e, IL27_e, IL10_e, IL23, STAT3}; level 1 if active inputs are exactly {IL23_e, IL21_e, IL27_e, IL10_e, IL23, IL21}; level 1 if active inputs are exactly {IL23_e, IL21_e, IL27_e, IL10_e, IL23, IL21, STAT3}; level 1 if active inputs are exactly {IL23_e, IL21_e, IL27_e, IL10_e, RORGT}; level 1 if active inputs are exactly {IL23_e, IL21_e, IL27_e, IL10_e, RORGT, STAT3}; level 1 if active inputs are exactly {IL23_e, IL21_e, IL27_e, IL10_e, RORGT, IL21}; level 1 if active inputs are exactly {IL23_e, IL21_e, IL27_e, IL10_e, RORGT, IL21, STAT3}; level 1 if active inputs are exactly {IL23_e, IL21_e, IL27_e, IL10_e, RORGT, IL23}; level 1 if active inputs are exactly {IL23_e, IL21_e, IL27_e, IL10_e, RORGT, IL23, STAT3}; level 1 if active inputs are exactly {IL23_e, IL21_e, IL27_e, IL10_e, RORGT, IL23, IL21}; level 1 if active inputs are exactly {IL23_e, IL21_e, IL27_e, IL10_e, RORGT, IL23, IL21, STAT3}; level 1 if active inputs are exactly {IL23_e, IL21_e, IL27_e, IL10, IL10_e}; level 1 if active inputs are exactly {IL23_e, IL21_e, IL27_e, IL10, IL10_e, STAT3}; level 1 if active inputs are exactly {IL23_e, IL21_e, IL27_e, IL10, IL10_e, IL21}; level 1 if active inputs are exactly {IL23_e, IL21_e, IL27_e, IL10, IL10_e, IL21, STAT3}; level 1 if active inputs are exactly {IL23_e, IL21_e, IL27_e, IL10, IL10_e, IL23}; level 1 if active inputs are exactly {IL23_e, IL21_e, IL27_e, IL10, IL10_e, IL23, STAT3}; level 1 if active inputs are exactly {IL23_e, IL21_e, IL27_e, IL10, IL10_e, IL23, IL21}; level 1 if active inputs are exactly {IL23_e, IL21_e, IL27_e, IL10, IL10_e, IL23, IL21, STAT3}; level 1 if active inputs are exactly {IL23_e, IL21_e, IL27_e, IL10, IL10_e, RORGT}; level 1 if active inputs are exactly {IL23_e, IL21_e, IL27_e, IL10, IL10_e, RORGT, STAT3}; level 1 if active inputs are exactly {IL23_e, IL21_e, IL27_e, IL10, IL10_e, RORGT, IL21}; level 1 if active inputs are exactly {IL23_e, IL21_e, IL27_e, IL10, IL10_e, RORGT, IL21, STAT3}; level 1 if active inputs are exactly {IL23_e, IL21_e, IL27_e, IL10, IL10_e, RORGT, IL23}; level 1 if active inputs are exactly {IL23_e, IL21_e, IL27_e, IL10, IL10_e, RORGT, IL23, STAT3}; level 1 if active inputs are exactly {IL23_e, IL21_e, IL27_e, IL10, IL10_e, RORGT, IL23, IL21}; level 1 if active inputs are exactly {IL23_e, IL21_e, IL27_e, IL10, IL10_e, RORGT, IL23, IL21, STAT3}; level 1 if active inputs are exactly {IL6_e}; level 1 if active inputs are exactly {IL6_e, STAT3}; level 1 if active inputs are exactly {IL6_e, IL21}; level 1 if active inputs are exactly {IL6_e, IL21, STAT3}; level 1 if active inputs are exactly {IL6_e, IL23}; level 1 if active inputs are exactly {IL6_e, IL23, STAT3}; level 1 if active inputs are exactly {IL6_e, IL23, IL21}; level 1 if active inputs are exactly {IL6_e, IL23, IL21, STAT3}; level 1 if active inputs are exactly {RORGT, IL6_e}; level 1 if active inputs are exactly {RORGT, IL6_e, STAT3}; level 1 if active inputs are exactly {RORGT, IL6_e, IL21}; level 1 if active inputs are exactly {RORGT, IL6_e, IL21, STAT3}; level 1 if active inputs are exactly {RORGT, IL6_e, IL23}; level 1 if active inputs are exactly {RORGT, IL6_e, IL23, STAT3}; level 1 if active inputs are exactly {RORGT, IL6_e, IL23, IL21}; level 1 if active inputs are exactly {RORGT, IL6_e, IL23, IL21, STAT3}; level 1 if active inputs are exactly {IL10_e, IL6_e}; level 1 if active inputs are exactly {IL10_e, IL6_e, STAT3}; level 1 if active inputs are exactly {IL10_e, IL6_e, IL21}; level 1 if active inputs are exactly {IL10_e, IL6_e, IL21, STAT3}; level 1 if active inputs are exactly {IL10_e, IL6_e, IL23}; level 1 if active inputs are exactly {IL10_e, IL6_e, IL23, STAT3}; level 1 if active inputs are exactly {IL10_e, IL6_e, IL23, IL21}; level 1 if active inputs are exactly {IL10_e, IL6_e, IL23, IL21, STAT3}; level 1 if active inputs are exactly {IL10_e, RORGT, IL6_e}; level 1 if active inputs are exactly {IL10_e, RORGT, IL6_e, STAT3}; level 1 if active inputs are exactly {IL10_e, RORGT, IL6_e, IL21}; level 1 if active inputs are exactly {IL10_e, RORGT, IL6_e, IL21, STAT3}; level 1 if active inputs are exactly {IL10_e, RORGT, IL6_e, IL23}; level 1 if active inputs are exactly {IL10_e, RORGT, IL6_e, IL23, STAT3}; level 1 if active inputs are exactly {IL10_e, RORGT, IL6_e, IL23, IL21}; level 1 if active inputs are exactly {IL10_e, RORGT, IL6_e, IL23, IL21, STAT3}; level 1 if active inputs are exactly {IL10, IL6_e}; level 1 if active inputs are exactly {IL10, IL6_e, STAT3}; level 1 if active inputs are exactly {IL10, IL6_e, IL21}; level 1 if active inputs are exactly {IL10, IL6_e, IL21, STAT3}; level 1 if active inputs are exactly {IL10, IL6_e, IL23}; level 1 if active inputs are exactly {IL10, IL6_e, IL23, STAT3}; level 1 if active inputs are exactly {IL10, IL6_e, IL23, IL21}; level 1 if active inputs are exactly {IL10, IL6_e, IL23, IL21, STAT3}; level 1 if active inputs are exactly {IL10, RORGT, IL6_e}; level 1 if active inputs are exactly {IL10, RORGT, IL6_e, STAT3}; level 1 if active inputs are exactly {IL10, RORGT, IL6_e, IL21}; level 1 if active inputs are exactly {IL10, RORGT, IL6_e, IL21, STAT3}; level 1 if active inputs are exactly {IL10, RORGT, IL6_e, IL23}; level 1 if active inputs are exactly {IL10, RORGT, IL6_e, IL23, STAT3}; level 1 if active inputs are exactly {IL10, RORGT, IL6_e, IL23, IL21}; level 1 if active inputs are exactly {IL10, RORGT, IL6_e, IL23, IL21, STAT3}; level 1 if active inputs are exactly {IL10, IL10_e, IL6_e}; level 1 if active inputs are exactly {IL10, IL10_e, IL6_e, STAT3}; level 1 if active inputs are exactly {IL10, IL10_e, IL6_e, IL21}; level 1 if active inputs are exactly {IL10, IL10_e, IL6_e, IL21, STAT3}; level 1 if active inputs are exactly {IL10, IL10_e, IL6_e, IL23}; level 1 if active inputs are exactly {IL10, IL10_e, IL6_e, IL23, STAT3}; level 1 if active inputs are exactly {IL10, IL10_e, IL6_e, IL23, IL21}; level 1 if active inputs are exactly {IL10, IL10_e, IL6_e, IL23, IL21, STAT3}; level 1 if active inputs are exactly {IL10, IL10_e, RORGT, IL6_e}; level 1 if active inputs are exactly {IL10, IL10_e, RORGT, IL6_e, STAT3}; level 1 if active inputs are exactly {IL10, IL10_e, RORGT, IL6_e, IL21}; level 1 if active inputs are exactly {IL10, IL10_e, RORGT, IL6_e, IL21, STAT3}; level 1 if active inputs are exactly {IL10, IL10_e, RORGT, IL6_e, IL23}; level 1 if active inputs are exactly {IL10, IL10_e, RORGT, IL6_e, IL23, STAT3}; level 1 if active inputs are exactly {IL10, IL10_e, RORGT, IL6_e, IL23, IL21}; level 1 if active inputs are exactly {IL10, IL10_e, RORGT, IL6_e, IL23, IL21, STAT3}; level 1 if active inputs are exactly {IL27_e, IL6_e}; level 1 if active inpu

This is Reduced_Th_Differentiation (GINsim logical model, repository PlantSimLab/ADAM).



Model Generated by GINsim on February 22, 2010 8:25:36 AM CET, by removing the following nodes: IL12R, IL6R, GP130, IFNgR, IL2RG, IL12RB2, IFNGR1, NFkB, RUNX3, CD28, TCR, IL4RA, IL15R, IL21R, IL23R, smad3, IRF1, IL10RA, IL2RB, TGFbR, IL4R, IL15RA, IkB, IL10R, IL27R, IL27RA, IFNGR2, IL10RB, IL12RB1, IL6RA, IFNbR. (part 2 of 4)